# acetylenedicarboxylate carboxy-lyase (pyruvate-forming)
KEGG reaction R00218

## Equation
Acetylenedicarboxylate + H2O <=> Pyruvate + CO2

## Compounds
H2O (C00001, H2O)
CO2 (C00011, CO2)
Pyruvate (C00022, C3H4O3)
Acetylenedicarboxylate (C03248, C4H2O4)

## Substrate-product pairs
Pyruvate / Acetylenedicarboxylate (RC01185)

## Pathways
Pyruvate metabolism (map00620)

## Enzymes
4.2.1.73 protoaphin-aglucone dehydratase (cyclizing) (EC 4.1.1.78)

## Cross-references
RHEA: 17736
